Pathway figure: Pivotal role of Mediator complex in the ABA signaling pathway
Paper: Mediator Complex: A Pivotal Regulator of ABA Signaling Pathway and Abiotic Stress Response in Plants. Leelyn Chong, et al. Int J Mol Sci. 2020 Oct;21(20):7755. PMC7588972, F1
Candidate Homo sapiens genes, from OCR of the figure and alias matching: MED25, CDK8, MED18

Caption: The pivotal role of Mediator complex in the ABA signaling pathway. ABA is perceived by its receptors PYL/RCARs, which promotes the interaction between PP2Cs (negative regulators of the ABA signaling pathway) and PYLs, hence releasing the positive regulators SnRK2s to activate ABA downstream signaling events. Additionally, RAFs can directly phosphorylate SnRK2s for the activation of SnRK2s, which subsequently interact with and phosphorylate several downstream TFs including ABFs, ABI5 and RAP2.6 to transduce the ABA signals. Mediator subunits of CDK8, MED25, and MED18 relay the signals from TFs RAP2.6, ABI5, and ABI4, respectively, and help recruit the RNA Pol II to the TFs-targeted promoters of ABA-responsive genes, thereby promoting the transcription of ABA-responsive genes.
